Relations of Homo sapiens PHGDH in HumanCyc, through Pathway Commons
The pairs below are inferred automatically from reactions and complexes. Any citations are for those, not for the pair itself.

PHGDH catalyses a step that follows the step catalysed by BPGM [PMID 254224, 10713460, 11751922, 15949708, 17052986, 21045285 and 2 more]; GLYCTK [PMID 11751922]; PGAM1 [PMID 254224, 2543188, 10713460, 11751922, 15949708, 17052986 and 2 more]; PGAM2 [PMID 2543188, 11751922]; PGK1 [PMID 1278465, 3453121, 5009693, 6771269, 7391027, 10713460 and 3 more]; PGK2 [PMID 1278465, 3453121, 5009693, 6771269, 7391027, 10713460 and 2 more]; PGM2L1 [PMID 11751922, 17804405, 18927083, 19235232].